cilia- and flagella-associated protein 45
KEGG ortholog K25551
Symbol: CFAP45

[Diseases]
- Heterotaxy (H00632)

[Functional classification]
- KEGG Orthology (KO) > Brite Hierarchies > Protein families: signaling and cellular processes > Cilium and associated proteins
- Cilium and associated proteins > Motile cilia and associated proteins > Sperm associated proteins

[Genes in model organisms]
- Homo sapiens (human): CFAP45
- Mus musculus (house mouse): Cfap45
- Drosophila melanogaster (fruit fly): 3L:<22454373..>22455989 CG11449
- Rattus norvegicus (rat): Cfap45
- Danio rerio (zebrafish): cfap45

[References]
- Li Z et al. Molecular cloning of a novel tissue-specific gene from human nasopharyngeal epithelium. Gene 237:235-40 (1999) doi:10.1016/s0378-1119(99)00234-6
